# conserved hypothetical protein (PA4574); also called yqhA

Organism: Pseudomonas aeruginosa PAO1
Location: Cytoplasmic Membrane